RHEA:43072: beta-amyrin + reduced [NADPH--hemoprotein reductase] + O2 = erythrodiol + oxidized [NADPH--hemoprotein reductase] + H2O + H(+)

Left side:
- beta-amyrin [β-amyrin]: CHEBI:10352; formula C30H50O, charge 0; SMILES CC1(C)CC[C@]2(C)CC[C@]3(C)C(=CC[C@@H]4[C@@]5(C)CC[C@H](O)C(C)(C)[C@@H]5CC[C@]43C)[C@@H]2C1
- reduced [NADPH--hemoprotein reductase]: GENERIC:11964; reactive part FMNH2 (CHEBI:57618)
- O2 [dioxygen]: CHEBI:15379; formula O2, charge 0; SMILES O=O
Right side:
- erythrodiol: CHEBI:67939; formula C30H50O2, charge 0; SMILES CC1(C)CC[C@]2(CO)CC[C@]3(C)C(=CC[C@@H]4[C@@]5(C)CC[C@H](O)C(C)(C)[C@@H]5CC[C@]43C)[C@@H]2C1
- oxidized [NADPH--hemoprotein reductase]: GENERIC:11965; reactive part FMN (CHEBI:58210)
- H2O [water]: CHEBI:15377; formula H2O, charge 0; SMILES O
- H(+) [hydron]: CHEBI:15378; formula H, charge 1; SMILES [H+]
Reaction SMILES (left to right): [H][C@]12CC=C3[C@]4([H])CC(C)(C)CC[C@]4(C)CC[C@@]3(C)[C@]1(C)CC[C@@]1([H])C(C)(C)[C@@H](O)CC[C@]21C.CC1=C(C)C=C2C(=C1)NC1=C(NC(=O)NC1=O)N2C[C@H](O)[C@H](O)[C@H](O)COP(=O)([O-])[O-].O=O>>[H][C@]12CC=C3[C@]4([H])CC(C)(C)CC[C@]4(CO)CC[C@@]3(C)[C@]1(C)CC[C@@]1([H])C(C)(C)[C@@H](O)CC[C@]21C.CC1=C(C)C=C2C(=C1)/N=C1/C(=O)[N-]C(=O)N=C1N2C[C@H](O)[C@H](O)[C@H](O)COP(=O)([O-])[O-].[H]O[H].[H+]
Status: approved, chemically balanced.
Cross-references: MetaCyc RXN-13503; KEGG R10921
Comment: RHEA:43072 part of RHEA:43068

Enzymes curated in Swiss-Prot (1 proteins, 1 organisms):
- Maesa lanceolata (False assegai): CYP716A75, Cytochrome P450 716A75 (A0A0B4L1W8; physiological direction left-to-right; experimental; PMID:25578277)

Literature: PMID:22128119, PMID:24092881
